In Silico Genomic and Metabolic Atlas of Limosilactobacillus reuteri DSM 20016: An Insight into Human Health
In Silico Genomic and Metabolic Atlas of Limosilactobacillus reuteri DSM 20016: An Insight into Human Health. Paisleigh Smythe, et al. Microorganisms. 2022 Jul;10(7):1341. PMC9320016, F25

STRING network pathway of lysine biosynthesis (left) and pantothenate degradation to coenzyme A (right). Medium confidence (0.400). There are no identified transcriptional regulators within this pathway. (https://string-db.org/; (accessed on 23 April 2022) version 11.5) [].
